MNXR116409: reaction in the MetaNetX namespace

Reaction: hexadecanoyl-CoA + H(+) + O2 + NADPH = 16-hydroxyhexadecanoyl-CoA + NADP(+) + H2O
Mass and charge balanced.
Compounds:
- hexadecanoyl-CoA (MNXM1106160; chebi:57379), C37H62N7O17P3S, charge -4, SMILES CCCCCCCCCCCCCCCC(=O)SCCNC(=O)CCNC(=O)[C@H](O)C(C)(C)COP(=O)([O-])OP(=O)([O-])OC[C@H]1O[C@@H](N2C=NC3=C2N=CN=C3N)[C@H](O)[C@@H]1OP(=O)([O-])[O-]
- H(+) (MNXM1; mnx:PROTON), H, charge 1, SMILES [H+]
- O2 (MNXM735438; chebi:15379), O2, charge 0, SMILES O=O
- NADPH (MNXM738702; chebi:57783), C21H26N7O17P3, charge -4, SMILES NC(=O)C1=CN([C@@H]2O[C@H](COP(=O)([O-])OP(=O)([O-])OC[C@H]3O[C@@H](N4C=NC5=C4N=CN=C5N)[C@H](OP(=O)([O-])[O-])[C@@H]3O)[C@@H](O)[C@H]2O)C=CC1
- 16-hydroxyhexadecanoyl-CoA (MNXM145650; chebi:84207), C37H62N7O18P3S, charge -4, SMILES CC(C)(COP(=O)([O-])OP(=O)([O-])OC[C@H]1O[C@@H](N2C=NC3=C2N=CN=C3N)[C@H](O)[C@@H]1OP(=O)([O-])[O-])[C@@H](O)C(=O)NCCC(=O)NCCSC(=O)CCCCCCCCCCCCCCCO
- NADP(+) (MNXM5; chebi:58349), C21H25N7O17P3, charge -3, SMILES NC(=O)C1=CC=C[N+]([C@@H]2O[C@H](COP(=O)([O-])OP(=O)([O-])OC[C@H]3O[C@@H](N4C=NC5=C4N=CN=C5N)[C@H](OP(=O)([O-])[O-])[C@@H]3O)[C@@H](O)[C@H]2O)=C1
- H2O (WATER; mnx:WATER), H2O, charge 0, SMILES [H]O[H]
EC numbers: 1.14.13

The same reaction in each source database:
- MetaCyc RXN-1061: palmitoyl-CoA + NADPH + dioxygen + H+ => 16-hydroxypalmitoyl-CoA + NADP+ + H2O
- ModelSEED rxn41276: NADPH + O2 + H+ + Palmitoyl-CoA = H2O + NADP + 16-hydroxy-hexadecanoyl-CoA
